iYO844: Extracellular exchange
Organism: Bacillus subtilis subsp. subtilis str. 168
229 reactions.

Boundary reactions, extracellular space, leaves the system: Ethanolamine; Deoxyribose; Cytosine; 5-Methylthio-D-ribose; DTMP; 6-Phospho-D-gluconate; Crotonobetaine; Copper; Alpha L Arabinan; Ectoine; D-Cysteine; L-Cysteine; Ethanesulfonate; L-Cystathionine; L-Cysteate; Cytidine; L Arabinitol; Ethanol; Deoxyadenosine; Deoxycytidine; Fe2+; Dextrin; Dihydroxyacetone; Acetate; Acetoacetate; Ferrichrome C24H38FeN9O11; Diacetyl; Djenkolate; Ferroxamine C25H46FeN6O8; Folate; N-Acetyl-D-glucosamine; N-Acetyl-D-mannosamine; N-Acetylneuraminate; Formate; D-Fructose; R Acetoin; Adenine; Adenosine; 2-Oxoglutarate; Beta-Alanine; D-Alanine; Ala L Thr L; Ala L asp L; L-Alanine; Ala Gln; Ala L glu L; L alanylglycine; Ala His; Ala Leu; D-Glucose 6-phosphate; D-Galactose; D Galactarate; Galactitol; D-Galacturonate; D-Glucosamine 6-phosphate; D-Glucosamine; Gamma-butyrobetaine; D Gluconate; D-Glucarate; D-Glucuronate; L-Glutamine; D-Glutamate; D-Alanyl-D-alanine; Allantoin; AMP; Mature Bacillus subtilis amylase; Fumarate; Antimonite Sb; D-Glucose 1-phosphate; L-Glutamate; D Arabinose; L-Arabinose; Arbutin; L-Arginine; L Arginine phosphate; ARSENOBETAINE C5H11AsO2; Arsenate AsHO4; Arsenite AsH3O3; L-Asparagine; L-Aspartate; Bile acid; R R 2 3 Butanediol; Glyoxylate; Butanesulfonate; Cob II alamin C62H88CoN13O14P; Puromycin; Pyruvate; Cadmium; Gly asn L; Cellobiose; Cys Gly; Raffinose; D-Ribose; Gly asp L; Riboflavin; Chitobiose; Glycine; Choline; L-Rhamnose; Gly Gln; Choline sulfate; Chorismate; Citrate; Salicin; Gly glu L; D-Sorbitol; D-Serine; L-Citrulline; CMP; L-Serine; Gly Met; Spermidine; Co2+; L-Carnitine; Chromate; L Sorbose; Starch; Mature Bacillus subtilis subtilisin; Succinate; Sucrose; Gly pro L; Sulfoacetate; Taurine C2H7NO3S; Glycine betaine; Thioglycolate; Glycerol 3-phosphate; Glycerol; Glycolate; Glycogen; GMP; Guanosine; L-Threonine; Oxidized glutathione; Thymine; Reduced glutathione; Thymidine; Guanine; Trimetaphosphate; Trehalose; L-Tryptophan; Hydrogen peroxide; L-Tyrosine; UMP; Uracil; Urate; Hexanesulfonate; Urea; Uridine; L-Valine; Xanthine.

Boundary reactions, extracellular space, leaves the system: Xanthosine; D-Xylose; Zinc; Mercury charged 2 Hg; L-Histidine; Hydroquinone; Hypoxanthine; Isocitrate; L-Isoleucine; Myo-Inositol; Inosine; Isethionate; L-Lactate; Lanthionine; Lactose; L-Leucine; Lipoate; L-Lysine; Alpha Methyl D glucoside; D-Malate; L-Malate; Maltose; Maltotriose; D-Mannose 1-phosphate; D-Mannose 6-phosphate; D-Mannose; 3 UMP; Beta Methylglucoside; Melibiose; Methanol; D-Methionine; Met L ala L; L-Methionine; L methionine R oxide; L Methionine S oxide; Manganese; D-Mannitol; Molybdate; MOPS; Methanesulfonate; Nicotinate; Nickel; Nitrite; Nitrate; L Ornithine; Palatinose; 4-Aminobutanoate; Phosphoenolpyruvate; L-Phenylalanine; (R)-Pantothenate; Propionate (n-C3:0); Diphosphate; L-Proline; Proline betaine; D-O-Phosphoserine; O-Phospho-L-serine; 2-Dehydro-3-deoxy-D-gluconate; 2 Hydroxymethyl phenol; D-Glycerate 2-phosphate; 2-Phosphoglycolate; 3 aminobutanoic acid; 3 AMP; 3 CMP; Guanosine 3 phosphate; 3-Phospho-D-glycerate; D-Fructose 6-phosphate.

Boundary reactions, extracellular space, both ways: Iron (Fe3+); D-Glucose; Calcium; Sulfate; CO2; H2O; H+; Potassium; Magnesium; Sodium; Ammonium; Phosphate.

Boundary reactions, extracellular space, enters the system: O2.